Organism: Ralstonia
Source: RegPrecise 3
Regulator type: Transcription factor
Genomes: Ralstonia eutropha JMP134 (4 genes); Ralstonia eutropha H16 (2 genes)
Most common sites: CAATAGTACA-(14)-TCTTGGGTCT, TCTTGGTACA-(14)-TCCTGGTGCT, CTCTGGTACA-(14)-TTTTGGTTCT

Regulated gene orthologs, most conserved first:
- COG1917 (Uncharacterized conserved protein, contains double-stranded beta-helix domain): 2 of 2 genomes (Reut_C6134, H16_B0276)
- COG2128 (Uncharacterized conserved protein): 2 of 2 genomes (Reut_C6133, H16_B0277)
- PF01966 (Metal-dependent phosphohydrolase, HD subdomain): 1 of 2 genomes (Reut_C6136)
- COG1028 (Dehydrogenases with different specificities (related to short-chain alcohol dehydrogenases)): 1 of 2 genomes (Reut_C6137)

Regulog: H16_B0275 - Ralstonia
Regulator family: GntR/MocR
